Pathway: pentose phosphate pathway
Organism: Pseudothermotoga lettingae (strain ATCC BAA-301 / DSM 14385 / NBRC 107922 / TMO) (Thermotoga lettingae)

Class: Carbohydrate degradation

Sub-pathway: D-glyceraldehyde 3-phosphate and beta-D-fructose 6-phosphate from D-ribose 5-phosphate and D-xylulose 5-phosphate (non-oxidative stage)
Step 2 of 3: Transaldolase, gene tal (Tlet_1124), UniProt A8F6A5, EC 2.2.1.2
  D-sedoheptulose 7-phosphate + D-glyceraldehyde 3-phosphate = D-erythrose 4-phosphate + beta-D-fructose 6-phosphate [RHEA:17053]
  Location: Cytoplasm
  Function: Transaldolase involved in the non-oxidative phase in the pentose phosphate pathway. Catalyzes the reversible conversion of sedoheptulose-7-phosphate and D-glyceraldehyde 3-phosphate into erythrose-4-phosphate and beta-D-fructose 6-phosphate. Transaldolase is important for the balance of metabolites in the pentose-phosphate pathway.
  Evidence for the pathway: by sequence model
